Curated chemical-gene interactions, Comparative Toxicogenomics Database (part 8 of 8)
Organism: Homo sapiens

- [NOG protein co-treated with the compound co-treated with dorsomorphin co-treated with 4-(5-benzo(1,3)dioxol-5-yl-4-pyridin-2-yl-1H-imidazol-2-yl)benzamide] results in increased expression of SH2D4A mRNA (PMID 27188386)
- [NOG protein co-treated with the compound co-treated with dorsomorphin co-treated with 4-(5-benzo(1,3)dioxol-5-yl-4-pyridin-2-yl-1H-imidazol-2-yl)benzamide] results in increased expression of SHTN1 mRNA (PMID 27188386)
- [NOG protein co-treated with the compound co-treated with dorsomorphin co-treated with 4-(5-benzo(1,3)dioxol-5-yl-4-pyridin-2-yl-1H-imidazol-2-yl)benzamide] results in increased expression of SIPA1L2 mRNA (PMID 27188386)
- [NOG protein co-treated with the compound co-treated with dorsomorphin co-treated with 4-(5-benzo(1,3)dioxol-5-yl-4-pyridin-2-yl-1H-imidazol-2-yl)benzamide] results in increased expression of SIX1 mRNA (PMID 27188386)
- [NOG protein co-treated with the compound co-treated with dorsomorphin co-treated with 4-(5-benzo(1,3)dioxol-5-yl-4-pyridin-2-yl-1H-imidazol-2-yl)benzamide] results in increased expression of SIX6 mRNA (PMID 27188386)
- [NOG protein co-treated with the compound co-treated with dorsomorphin co-treated with 4-(5-benzo(1,3)dioxol-5-yl-4-pyridin-2-yl-1H-imidazol-2-yl)benzamide] results in increased expression of SLC10A4 mRNA (PMID 27188386)
- [NOG protein co-treated with the compound co-treated with dorsomorphin co-treated with 4-(5-benzo(1,3)dioxol-5-yl-4-pyridin-2-yl-1H-imidazol-2-yl)benzamide] results in increased expression of SLC1A4 mRNA (PMID 27188386)
- [NOG protein co-treated with the compound co-treated with dorsomorphin co-treated with 4-(5-benzo(1,3)dioxol-5-yl-4-pyridin-2-yl-1H-imidazol-2-yl)benzamide] results in increased expression of SLC22A15 mRNA (PMID 27188386)
- [NOG protein co-treated with the compound co-treated with dorsomorphin co-treated with 4-(5-benzo(1,3)dioxol-5-yl-4-pyridin-2-yl-1H-imidazol-2-yl)benzamide] results in increased expression of SLC27A2 mRNA (PMID 27188386)
- [NOG protein co-treated with the compound co-treated with dorsomorphin co-treated with 4-(5-benzo(1,3)dioxol-5-yl-4-pyridin-2-yl-1H-imidazol-2-yl)benzamide] results in increased expression of SLC2A3 mRNA (PMID 27188386)
- [NOG protein co-treated with the compound co-treated with dorsomorphin co-treated with 4-(5-benzo(1,3)dioxol-5-yl-4-pyridin-2-yl-1H-imidazol-2-yl)benzamide] results in increased expression of SLC30A1 mRNA (PMID 27188386)
- [NOG protein co-treated with the compound co-treated with dorsomorphin co-treated with 4-(5-benzo(1,3)dioxol-5-yl-4-pyridin-2-yl-1H-imidazol-2-yl)benzamide] results in increased expression of SLC35G2 mRNA (PMID 27188386)
- [NOG protein co-treated with the compound co-treated with dorsomorphin co-treated with 4-(5-benzo(1,3)dioxol-5-yl-4-pyridin-2-yl-1H-imidazol-2-yl)benzamide] results in increased expression of SLC38A6 mRNA (PMID 27188386)
- [NOG protein co-treated with the compound co-treated with dorsomorphin co-treated with 4-(5-benzo(1,3)dioxol-5-yl-4-pyridin-2-yl-1H-imidazol-2-yl)benzamide] results in increased expression of SLC39A8 mRNA (PMID 27188386)
- [NOG protein co-treated with the compound co-treated with dorsomorphin co-treated with 4-(5-benzo(1,3)dioxol-5-yl-4-pyridin-2-yl-1H-imidazol-2-yl)benzamide] results in increased expression of SLC3A2 mRNA (PMID 27188386)
- [NOG protein co-treated with the compound co-treated with dorsomorphin co-treated with 4-(5-benzo(1,3)dioxol-5-yl-4-pyridin-2-yl-1H-imidazol-2-yl)benzamide] results in increased expression of SLC40A1 mRNA (PMID 27188386)
- [NOG protein co-treated with the compound co-treated with dorsomorphin co-treated with 4-(5-benzo(1,3)dioxol-5-yl-4-pyridin-2-yl-1H-imidazol-2-yl)benzamide] results in increased expression of SLC44A3 mRNA (PMID 27188386)
- [NOG protein co-treated with the compound co-treated with dorsomorphin co-treated with 4-(5-benzo(1,3)dioxol-5-yl-4-pyridin-2-yl-1H-imidazol-2-yl)benzamide] results in increased expression of SLC7A11 mRNA (PMID 27188386)
- [NOG protein co-treated with the compound co-treated with dorsomorphin co-treated with 4-(5-benzo(1,3)dioxol-5-yl-4-pyridin-2-yl-1H-imidazol-2-yl)benzamide] results in increased expression of SLC7A2 mRNA (PMID 27188386)
- [NOG protein co-treated with the compound co-treated with dorsomorphin co-treated with 4-(5-benzo(1,3)dioxol-5-yl-4-pyridin-2-yl-1H-imidazol-2-yl)benzamide] results in increased expression of SLC7A5 mRNA (PMID 27188386)
- [NOG protein co-treated with the compound co-treated with dorsomorphin co-treated with 4-(5-benzo(1,3)dioxol-5-yl-4-pyridin-2-yl-1H-imidazol-2-yl)benzamide] results in increased expression of SLC7A7 mRNA (PMID 27188386)
- [NOG protein co-treated with the compound co-treated with dorsomorphin co-treated with 4-(5-benzo(1,3)dioxol-5-yl-4-pyridin-2-yl-1H-imidazol-2-yl)benzamide] results in increased expression of SLCO4C1 mRNA (PMID 27188386)
- [NOG protein co-treated with the compound co-treated with dorsomorphin co-treated with 4-(5-benzo(1,3)dioxol-5-yl-4-pyridin-2-yl-1H-imidazol-2-yl)benzamide] results in increased expression of SLFN12 mRNA (PMID 27188386)
- [NOG protein co-treated with the compound co-treated with dorsomorphin co-treated with 4-(5-benzo(1,3)dioxol-5-yl-4-pyridin-2-yl-1H-imidazol-2-yl)benzamide] results in increased expression of SLIT2 mRNA (PMID 27188386)
- [NOG protein co-treated with the compound co-treated with dorsomorphin co-treated with 4-(5-benzo(1,3)dioxol-5-yl-4-pyridin-2-yl-1H-imidazol-2-yl)benzamide] results in increased expression of SLIT3 mRNA (PMID 27188386)
- [NOG protein co-treated with the compound co-treated with dorsomorphin co-treated with 4-(5-benzo(1,3)dioxol-5-yl-4-pyridin-2-yl-1H-imidazol-2-yl)benzamide] results in increased expression of SMARCA2 mRNA (PMID 27188386)
- [NOG protein co-treated with the compound co-treated with dorsomorphin co-treated with 4-(5-benzo(1,3)dioxol-5-yl-4-pyridin-2-yl-1H-imidazol-2-yl)benzamide] results in increased expression of SMOC2 mRNA (PMID 27188386)
- [NOG protein co-treated with the compound co-treated with dorsomorphin co-treated with 4-(5-benzo(1,3)dioxol-5-yl-4-pyridin-2-yl-1H-imidazol-2-yl)benzamide] results in increased expression of SMPDL3A mRNA (PMID 27188386)
- [NOG protein co-treated with the compound co-treated with dorsomorphin co-treated with 4-(5-benzo(1,3)dioxol-5-yl-4-pyridin-2-yl-1H-imidazol-2-yl)benzamide] results in increased expression of SNAI2 mRNA (PMID 27188386)
- [NOG protein co-treated with the compound co-treated with dorsomorphin co-treated with 4-(5-benzo(1,3)dioxol-5-yl-4-pyridin-2-yl-1H-imidazol-2-yl)benzamide] results in increased expression of SOCS2 mRNA (PMID 27188386)
- [NOG protein co-treated with the compound co-treated with dorsomorphin co-treated with 4-(5-benzo(1,3)dioxol-5-yl-4-pyridin-2-yl-1H-imidazol-2-yl)benzamide] results in increased expression of SOST mRNA (PMID 27188386)
- [NOG protein co-treated with the compound co-treated with dorsomorphin co-treated with 4-(5-benzo(1,3)dioxol-5-yl-4-pyridin-2-yl-1H-imidazol-2-yl)benzamide] results in increased expression of SPAG1 mRNA (PMID 27188386)
- [NOG protein co-treated with the compound co-treated with dorsomorphin co-treated with 4-(5-benzo(1,3)dioxol-5-yl-4-pyridin-2-yl-1H-imidazol-2-yl)benzamide] results in increased expression of SPANXC mRNA (PMID 27188386)
- [NOG protein co-treated with the compound co-treated with dorsomorphin co-treated with 4-(5-benzo(1,3)dioxol-5-yl-4-pyridin-2-yl-1H-imidazol-2-yl)benzamide] results in increased expression of SPP1 mRNA (PMID 27188386)
- [NOG protein co-treated with the compound co-treated with dorsomorphin co-treated with 4-(5-benzo(1,3)dioxol-5-yl-4-pyridin-2-yl-1H-imidazol-2-yl)benzamide] results in increased expression of SPRY4 mRNA (PMID 27188386)
- [NOG protein co-treated with the compound co-treated with dorsomorphin co-treated with 4-(5-benzo(1,3)dioxol-5-yl-4-pyridin-2-yl-1H-imidazol-2-yl)benzamide] results in increased expression of SPSB4 mRNA (PMID 27188386)
- [NOG protein co-treated with the compound co-treated with dorsomorphin co-treated with 4-(5-benzo(1,3)dioxol-5-yl-4-pyridin-2-yl-1H-imidazol-2-yl)benzamide] results in increased expression of SPTLC3 mRNA (PMID 27188386)
- [NOG protein co-treated with the compound co-treated with dorsomorphin co-treated with 4-(5-benzo(1,3)dioxol-5-yl-4-pyridin-2-yl-1H-imidazol-2-yl)benzamide] results in increased expression of SQSTM1 mRNA (PMID 27188386)
- [NOG protein co-treated with the compound co-treated with dorsomorphin co-treated with 4-(5-benzo(1,3)dioxol-5-yl-4-pyridin-2-yl-1H-imidazol-2-yl)benzamide] results in increased expression of SRXN1 mRNA (PMID 27188386)
- [NOG protein co-treated with the compound co-treated with dorsomorphin co-treated with 4-(5-benzo(1,3)dioxol-5-yl-4-pyridin-2-yl-1H-imidazol-2-yl)benzamide] results in increased expression of SST mRNA (PMID 27188386)
- [NOG protein co-treated with the compound co-treated with dorsomorphin co-treated with 4-(5-benzo(1,3)dioxol-5-yl-4-pyridin-2-yl-1H-imidazol-2-yl)benzamide] results in increased expression of ST14 mRNA (PMID 27188386)
- [NOG protein co-treated with the compound co-treated with dorsomorphin co-treated with 4-(5-benzo(1,3)dioxol-5-yl-4-pyridin-2-yl-1H-imidazol-2-yl)benzamide] results in increased expression of ST8SIA4 mRNA (PMID 27188386)
- [NOG protein co-treated with the compound co-treated with dorsomorphin co-treated with 4-(5-benzo(1,3)dioxol-5-yl-4-pyridin-2-yl-1H-imidazol-2-yl)benzamide] results in increased expression of STAM2 mRNA (PMID 27188386)
- [NOG protein co-treated with the compound co-treated with dorsomorphin co-treated with 4-(5-benzo(1,3)dioxol-5-yl-4-pyridin-2-yl-1H-imidazol-2-yl)benzamide] results in increased expression of STC2 mRNA (PMID 27188386)
- [NOG protein co-treated with the compound co-treated with dorsomorphin co-treated with 4-(5-benzo(1,3)dioxol-5-yl-4-pyridin-2-yl-1H-imidazol-2-yl)benzamide] results in increased expression of STEAP1 mRNA (PMID 27188386)
- [NOG protein co-treated with the compound co-treated with dorsomorphin co-treated with 4-(5-benzo(1,3)dioxol-5-yl-4-pyridin-2-yl-1H-imidazol-2-yl)benzamide] results in increased expression of STK17A mRNA (PMID 27188386)
- [NOG protein co-treated with the compound co-treated with dorsomorphin co-treated with 4-(5-benzo(1,3)dioxol-5-yl-4-pyridin-2-yl-1H-imidazol-2-yl)benzamide] results in increased expression of STS mRNA (PMID 27188386)
- [NOG protein co-treated with the compound co-treated with dorsomorphin co-treated with 4-(5-benzo(1,3)dioxol-5-yl-4-pyridin-2-yl-1H-imidazol-2-yl)benzamide] results in increased expression of STX3 mRNA (PMID 27188386)
- [NOG protein co-treated with the compound co-treated with dorsomorphin co-treated with 4-(5-benzo(1,3)dioxol-5-yl-4-pyridin-2-yl-1H-imidazol-2-yl)benzamide] results in increased expression of STYK1 mRNA (PMID 27188386)
- [NOG protein co-treated with the compound co-treated with dorsomorphin co-treated with 4-(5-benzo(1,3)dioxol-5-yl-4-pyridin-2-yl-1H-imidazol-2-yl)benzamide] results in increased expression of SULF2 mRNA (PMID 27188386)
- [NOG protein co-treated with the compound co-treated with dorsomorphin co-treated with 4-(5-benzo(1,3)dioxol-5-yl-4-pyridin-2-yl-1H-imidazol-2-yl)benzamide] results in increased expression of SULT1A1 mRNA (PMID 27188386)
- [NOG protein co-treated with the compound co-treated with dorsomorphin co-treated with 4-(5-benzo(1,3)dioxol-5-yl-4-pyridin-2-yl-1H-imidazol-2-yl)benzamide] results in increased expression of SULT1A2 mRNA (PMID 27188386)
- [NOG protein co-treated with the compound co-treated with dorsomorphin co-treated with 4-(5-benzo(1,3)dioxol-5-yl-4-pyridin-2-yl-1H-imidazol-2-yl)benzamide] results in increased expression of SYBU mRNA (PMID 27188386)
- [NOG protein co-treated with the compound co-treated with dorsomorphin co-treated with 4-(5-benzo(1,3)dioxol-5-yl-4-pyridin-2-yl-1H-imidazol-2-yl)benzamide] results in increased expression of SYNE1 mRNA (PMID 27188386)
- [NOG protein co-treated with the compound co-treated with dorsomorphin co-treated with 4-(5-benzo(1,3)dioxol-5-yl-4-pyridin-2-yl-1H-imidazol-2-yl)benzamide] results in increased expression of SYNJ2 mRNA (PMID 27188386)
- [NOG protein co-treated with the compound co-treated with dorsomorphin co-treated with 4-(5-benzo(1,3)dioxol-5-yl-4-pyridin-2-yl-1H-imidazol-2-yl)benzamide] results in increased expression of SYNPR mRNA (PMID 27188386)
- [NOG protein co-treated with the compound co-treated with dorsomorphin co-treated with 4-(5-benzo(1,3)dioxol-5-yl-4-pyridin-2-yl-1H-imidazol-2-yl)benzamide] results in increased expression of TAC1 mRNA (PMID 27188386)
- [NOG protein co-treated with the compound co-treated with dorsomorphin co-treated with 4-(5-benzo(1,3)dioxol-5-yl-4-pyridin-2-yl-1H-imidazol-2-yl)benzamide] results in increased expression of TACC1 mRNA (PMID 27188386)
- [NOG protein co-treated with the compound co-treated with dorsomorphin co-treated with 4-(5-benzo(1,3)dioxol-5-yl-4-pyridin-2-yl-1H-imidazol-2-yl)benzamide] results in increased expression of TACSTD2 mRNA (PMID 27188386)
- [NOG protein co-treated with the compound co-treated with dorsomorphin co-treated with 4-(5-benzo(1,3)dioxol-5-yl-4-pyridin-2-yl-1H-imidazol-2-yl)benzamide] results in increased expression of TAFA2 mRNA (PMID 27188386)
- [NOG protein co-treated with the compound co-treated with dorsomorphin co-treated with 4-(5-benzo(1,3)dioxol-5-yl-4-pyridin-2-yl-1H-imidazol-2-yl)benzamide] results in increased expression of TANC1 mRNA (PMID 27188386)
- [NOG protein co-treated with the compound co-treated with dorsomorphin co-treated with 4-(5-benzo(1,3)dioxol-5-yl-4-pyridin-2-yl-1H-imidazol-2-yl)benzamide] results in increased expression of TC2N mRNA (PMID 27188386)
- [NOG protein co-treated with the compound co-treated with dorsomorphin co-treated with 4-(5-benzo(1,3)dioxol-5-yl-4-pyridin-2-yl-1H-imidazol-2-yl)benzamide] results in increased expression of TDRP mRNA (PMID 27188386)
- [NOG protein co-treated with the compound co-treated with dorsomorphin co-treated with 4-(5-benzo(1,3)dioxol-5-yl-4-pyridin-2-yl-1H-imidazol-2-yl)benzamide] results in increased expression of TENT5C mRNA (PMID 27188386)
- [NOG protein co-treated with the compound co-treated with dorsomorphin co-treated with 4-(5-benzo(1,3)dioxol-5-yl-4-pyridin-2-yl-1H-imidazol-2-yl)benzamide] results in increased expression of TES mRNA (PMID 27188386)
- [NOG protein co-treated with the compound co-treated with dorsomorphin co-treated with 4-(5-benzo(1,3)dioxol-5-yl-4-pyridin-2-yl-1H-imidazol-2-yl)benzamide] results in increased expression of TEX19 mRNA (PMID 27188386)
- [NOG protein co-treated with the compound co-treated with dorsomorphin co-treated with 4-(5-benzo(1,3)dioxol-5-yl-4-pyridin-2-yl-1H-imidazol-2-yl)benzamide] results in increased expression of TFAP2A mRNA (PMID 27188386)
- [NOG protein co-treated with the compound co-treated with dorsomorphin co-treated with 4-(5-benzo(1,3)dioxol-5-yl-4-pyridin-2-yl-1H-imidazol-2-yl)benzamide] results in increased expression of TFAP2B mRNA (PMID 27188386)
- [NOG protein co-treated with the compound co-treated with dorsomorphin co-treated with 4-(5-benzo(1,3)dioxol-5-yl-4-pyridin-2-yl-1H-imidazol-2-yl)benzamide] results in increased expression of TFAP2C mRNA (PMID 27188386)
- [NOG protein co-treated with the compound co-treated with dorsomorphin co-treated with 4-(5-benzo(1,3)dioxol-5-yl-4-pyridin-2-yl-1H-imidazol-2-yl)benzamide] results in increased expression of TFE3 mRNA (PMID 27188386)
- [NOG protein co-treated with the compound co-treated with dorsomorphin co-treated with 4-(5-benzo(1,3)dioxol-5-yl-4-pyridin-2-yl-1H-imidazol-2-yl)benzamide] results in increased expression of TFPI2 mRNA (PMID 27188386)
- [NOG protein co-treated with the compound co-treated with dorsomorphin co-treated with 4-(5-benzo(1,3)dioxol-5-yl-4-pyridin-2-yl-1H-imidazol-2-yl)benzamide] results in increased expression of TFPI mRNA (PMID 27188386)
- [NOG protein co-treated with the compound co-treated with dorsomorphin co-treated with 4-(5-benzo(1,3)dioxol-5-yl-4-pyridin-2-yl-1H-imidazol-2-yl)benzamide] results in increased expression of TGFB1I1 mRNA (PMID 27188386)
- [NOG protein co-treated with the compound co-treated with dorsomorphin co-treated with 4-(5-benzo(1,3)dioxol-5-yl-4-pyridin-2-yl-1H-imidazol-2-yl)benzamide] results in increased expression of THBS1 mRNA (PMID 27188386)
- [NOG protein co-treated with the compound co-treated with dorsomorphin co-treated with 4-(5-benzo(1,3)dioxol-5-yl-4-pyridin-2-yl-1H-imidazol-2-yl)benzamide] results in increased expression of THSD7A mRNA (PMID 27188386)
- [NOG protein co-treated with the compound co-treated with dorsomorphin co-treated with 4-(5-benzo(1,3)dioxol-5-yl-4-pyridin-2-yl-1H-imidazol-2-yl)benzamide] results in increased expression of THUMPD3 mRNA (PMID 27188386)
- [NOG protein co-treated with the compound co-treated with dorsomorphin co-treated with 4-(5-benzo(1,3)dioxol-5-yl-4-pyridin-2-yl-1H-imidazol-2-yl)benzamide] results in increased expression of TJP2 mRNA (PMID 27188386)
- [NOG protein co-treated with the compound co-treated with dorsomorphin co-treated with 4-(5-benzo(1,3)dioxol-5-yl-4-pyridin-2-yl-1H-imidazol-2-yl)benzamide] results in increased expression of TKT mRNA (PMID 27188386)
- [NOG protein co-treated with the compound co-treated with dorsomorphin co-treated with 4-(5-benzo(1,3)dioxol-5-yl-4-pyridin-2-yl-1H-imidazol-2-yl)benzamide] results in increased expression of TM4SF18 mRNA (PMID 27188386)
- [NOG protein co-treated with the compound co-treated with dorsomorphin co-treated with 4-(5-benzo(1,3)dioxol-5-yl-4-pyridin-2-yl-1H-imidazol-2-yl)benzamide] results in increased expression of TMEM144 mRNA (PMID 27188386)
- [NOG protein co-treated with the compound co-treated with dorsomorphin co-treated with 4-(5-benzo(1,3)dioxol-5-yl-4-pyridin-2-yl-1H-imidazol-2-yl)benzamide] results in increased expression of TMEM154 mRNA (PMID 27188386)
- [NOG protein co-treated with the compound co-treated with dorsomorphin co-treated with 4-(5-benzo(1,3)dioxol-5-yl-4-pyridin-2-yl-1H-imidazol-2-yl)benzamide] results in increased expression of TMEM30B mRNA (PMID 27188386)
- [NOG protein co-treated with the compound co-treated with dorsomorphin co-treated with 4-(5-benzo(1,3)dioxol-5-yl-4-pyridin-2-yl-1H-imidazol-2-yl)benzamide] results in increased expression of TMEM37 mRNA (PMID 27188386)
- [NOG protein co-treated with the compound co-treated with dorsomorphin co-treated with 4-(5-benzo(1,3)dioxol-5-yl-4-pyridin-2-yl-1H-imidazol-2-yl)benzamide] results in increased expression of TMEM40 mRNA (PMID 27188386)
- [NOG protein co-treated with the compound co-treated with dorsomorphin co-treated with 4-(5-benzo(1,3)dioxol-5-yl-4-pyridin-2-yl-1H-imidazol-2-yl)benzamide] results in increased expression of TMEM63A mRNA (PMID 27188386)
- [NOG protein co-treated with the compound co-treated with dorsomorphin co-treated with 4-(5-benzo(1,3)dioxol-5-yl-4-pyridin-2-yl-1H-imidazol-2-yl)benzamide] results in increased expression of TMPRSS13 mRNA (PMID 27188386)
- [NOG protein co-treated with the compound co-treated with dorsomorphin co-treated with 4-(5-benzo(1,3)dioxol-5-yl-4-pyridin-2-yl-1H-imidazol-2-yl)benzamide] results in increased expression of TMT1A mRNA (PMID 27188386)
- [NOG protein co-treated with the compound co-treated with dorsomorphin co-treated with 4-(5-benzo(1,3)dioxol-5-yl-4-pyridin-2-yl-1H-imidazol-2-yl)benzamide] results in increased expression of TMTC3 mRNA (PMID 27188386)
- [NOG protein co-treated with the compound co-treated with dorsomorphin co-treated with 4-(5-benzo(1,3)dioxol-5-yl-4-pyridin-2-yl-1H-imidazol-2-yl)benzamide] results in increased expression of TNFAIP6 mRNA (PMID 27188386)
- [NOG protein co-treated with the compound co-treated with dorsomorphin co-treated with 4-(5-benzo(1,3)dioxol-5-yl-4-pyridin-2-yl-1H-imidazol-2-yl)benzamide] results in increased expression of TNFRSF10A mRNA (PMID 27188386)
- [NOG protein co-treated with the compound co-treated with dorsomorphin co-treated with 4-(5-benzo(1,3)dioxol-5-yl-4-pyridin-2-yl-1H-imidazol-2-yl)benzamide] results in increased expression of TNFRSF10C mRNA (PMID 27188386)
- [NOG protein co-treated with the compound co-treated with dorsomorphin co-treated with 4-(5-benzo(1,3)dioxol-5-yl-4-pyridin-2-yl-1H-imidazol-2-yl)benzamide] results in increased expression of TNFRSF10D mRNA (PMID 27188386)
- [NOG protein co-treated with the compound co-treated with dorsomorphin co-treated with 4-(5-benzo(1,3)dioxol-5-yl-4-pyridin-2-yl-1H-imidazol-2-yl)benzamide] results in increased expression of TNFRSF21 mRNA (PMID 27188386)
- [NOG protein co-treated with the compound co-treated with dorsomorphin co-treated with 4-(5-benzo(1,3)dioxol-5-yl-4-pyridin-2-yl-1H-imidazol-2-yl)benzamide] results in increased expression of TNFSF9 mRNA (PMID 27188386)
- [NOG protein co-treated with the compound co-treated with dorsomorphin co-treated with 4-(5-benzo(1,3)dioxol-5-yl-4-pyridin-2-yl-1H-imidazol-2-yl)benzamide] results in increased expression of TNIK mRNA (PMID 27188386)
- [NOG protein co-treated with the compound co-treated with dorsomorphin co-treated with 4-(5-benzo(1,3)dioxol-5-yl-4-pyridin-2-yl-1H-imidazol-2-yl)benzamide] results in increased expression of TOX mRNA (PMID 27188386)
- [NOG protein co-treated with the compound co-treated with dorsomorphin co-treated with 4-(5-benzo(1,3)dioxol-5-yl-4-pyridin-2-yl-1H-imidazol-2-yl)benzamide] results in increased expression of TPD52L1 mRNA (PMID 27188386)
- [NOG protein co-treated with the compound co-treated with dorsomorphin co-treated with 4-(5-benzo(1,3)dioxol-5-yl-4-pyridin-2-yl-1H-imidazol-2-yl)benzamide] results in increased expression of TRBC1 mRNA (PMID 27188386)
- [NOG protein co-treated with the compound co-treated with dorsomorphin co-treated with 4-(5-benzo(1,3)dioxol-5-yl-4-pyridin-2-yl-1H-imidazol-2-yl)benzamide] results in increased expression of TRIB3 mRNA (PMID 27188386)
- [NOG protein co-treated with the compound co-treated with dorsomorphin co-treated with 4-(5-benzo(1,3)dioxol-5-yl-4-pyridin-2-yl-1H-imidazol-2-yl)benzamide] results in increased expression of TRIM38 mRNA (PMID 27188386)
- [NOG protein co-treated with the compound co-treated with dorsomorphin co-treated with 4-(5-benzo(1,3)dioxol-5-yl-4-pyridin-2-yl-1H-imidazol-2-yl)benzamide] results in increased expression of TRPS1 mRNA (PMID 27188386)
- [NOG protein co-treated with the compound co-treated with dorsomorphin co-treated with 4-(5-benzo(1,3)dioxol-5-yl-4-pyridin-2-yl-1H-imidazol-2-yl)benzamide] results in increased expression of TTC39C mRNA (PMID 27188386)
- [NOG protein co-treated with the compound co-treated with dorsomorphin co-treated with 4-(5-benzo(1,3)dioxol-5-yl-4-pyridin-2-yl-1H-imidazol-2-yl)benzamide] results in increased expression of TTR mRNA (PMID 27188386)
- [NOG protein co-treated with the compound co-treated with dorsomorphin co-treated with 4-(5-benzo(1,3)dioxol-5-yl-4-pyridin-2-yl-1H-imidazol-2-yl)benzamide] results in increased expression of TWIST1 mRNA (PMID 27188386)
- [NOG protein co-treated with the compound co-treated with dorsomorphin co-treated with 4-(5-benzo(1,3)dioxol-5-yl-4-pyridin-2-yl-1H-imidazol-2-yl)benzamide] results in increased expression of TXNRD1 mRNA (PMID 27188386)
- [NOG protein co-treated with the compound co-treated with dorsomorphin co-treated with 4-(5-benzo(1,3)dioxol-5-yl-4-pyridin-2-yl-1H-imidazol-2-yl)benzamide] results in increased expression of UCHL1 mRNA (PMID 27188386)
- [NOG protein co-treated with the compound co-treated with dorsomorphin co-treated with 4-(5-benzo(1,3)dioxol-5-yl-4-pyridin-2-yl-1H-imidazol-2-yl)benzamide] results in increased expression of UNKL mRNA (PMID 27188386)
- [NOG protein co-treated with the compound co-treated with dorsomorphin co-treated with 4-(5-benzo(1,3)dioxol-5-yl-4-pyridin-2-yl-1H-imidazol-2-yl)benzamide] results in increased expression of USP28 mRNA (PMID 27188386)
- [NOG protein co-treated with the compound co-treated with dorsomorphin co-treated with 4-(5-benzo(1,3)dioxol-5-yl-4-pyridin-2-yl-1H-imidazol-2-yl)benzamide] results in increased expression of USP43 mRNA (PMID 27188386)
- [NOG protein co-treated with the compound co-treated with dorsomorphin co-treated with 4-(5-benzo(1,3)dioxol-5-yl-4-pyridin-2-yl-1H-imidazol-2-yl)benzamide] results in increased expression of VAMP7 mRNA (PMID 27188386)
- [NOG protein co-treated with the compound co-treated with dorsomorphin co-treated with 4-(5-benzo(1,3)dioxol-5-yl-4-pyridin-2-yl-1H-imidazol-2-yl)benzamide] results in increased expression of VAMP8 mRNA (PMID 27188386)
- [NOG protein co-treated with the compound co-treated with dorsomorphin co-treated with 4-(5-benzo(1,3)dioxol-5-yl-4-pyridin-2-yl-1H-imidazol-2-yl)benzamide] results in increased expression of VEGFA mRNA (PMID 27188386)
- [NOG protein co-treated with the compound co-treated with dorsomorphin co-treated with 4-(5-benzo(1,3)dioxol-5-yl-4-pyridin-2-yl-1H-imidazol-2-yl)benzamide] results in increased expression of VGLL1 mRNA (PMID 27188386)
- [NOG protein co-treated with the compound co-treated with dorsomorphin co-treated with 4-(5-benzo(1,3)dioxol-5-yl-4-pyridin-2-yl-1H-imidazol-2-yl)benzamide] results in increased expression of VGLL3 mRNA (PMID 27188386)
- [NOG protein co-treated with the compound co-treated with dorsomorphin co-treated with 4-(5-benzo(1,3)dioxol-5-yl-4-pyridin-2-yl-1H-imidazol-2-yl)benzamide] results in increased expression of VHRT mRNA (PMID 27188386)
- [NOG protein co-treated with the compound co-treated with dorsomorphin co-treated with 4-(5-benzo(1,3)dioxol-5-yl-4-pyridin-2-yl-1H-imidazol-2-yl)benzamide] results in increased expression of WFDC21P mRNA (PMID 27188386)
- [NOG protein co-treated with the compound co-treated with dorsomorphin co-treated with 4-(5-benzo(1,3)dioxol-5-yl-4-pyridin-2-yl-1H-imidazol-2-yl)benzamide] results in increased expression of WFDC2 mRNA (PMID 27188386)
- [NOG protein co-treated with the compound co-treated with dorsomorphin co-treated with 4-(5-benzo(1,3)dioxol-5-yl-4-pyridin-2-yl-1H-imidazol-2-yl)benzamide] results in increased expression of WNT5A mRNA (PMID 27188386)
- [NOG protein co-treated with the compound co-treated with dorsomorphin co-treated with 4-(5-benzo(1,3)dioxol-5-yl-4-pyridin-2-yl-1H-imidazol-2-yl)benzamide] results in increased expression of WNT6 mRNA (PMID 27188386)
- [NOG protein co-treated with the compound co-treated with dorsomorphin co-treated with 4-(5-benzo(1,3)dioxol-5-yl-4-pyridin-2-yl-1H-imidazol-2-yl)benzamide] results in increased expression of WWTR1 mRNA (PMID 27188386)
- [NOG protein co-treated with the compound co-treated with dorsomorphin co-treated with 4-(5-benzo(1,3)dioxol-5-yl-4-pyridin-2-yl-1H-imidazol-2-yl)benzamide] results in increased expression of XAGE2 mRNA (PMID 27188386)
- [NOG protein co-treated with the compound co-treated with dorsomorphin co-treated with 4-(5-benzo(1,3)dioxol-5-yl-4-pyridin-2-yl-1H-imidazol-2-yl)benzamide] results in increased expression of YARS1 mRNA (PMID 27188386)
- [NOG protein co-treated with the compound co-treated with dorsomorphin co-treated with 4-(5-benzo(1,3)dioxol-5-yl-4-pyridin-2-yl-1H-imidazol-2-yl)benzamide] results in increased expression of ZDHHC13 mRNA (PMID 27188386)
- [NOG protein co-treated with the compound co-treated with dorsomorphin co-treated with 4-(5-benzo(1,3)dioxol-5-yl-4-pyridin-2-yl-1H-imidazol-2-yl)benzamide] results in increased expression of ZFP36 mRNA (PMID 27188386)
- [NOG protein co-treated with the compound co-treated with dorsomorphin co-treated with 4-(5-benzo(1,3)dioxol-5-yl-4-pyridin-2-yl-1H-imidazol-2-yl)benzamide] results in increased expression of ZMAT3 mRNA (PMID 27188386)
- [NOG protein co-treated with the compound co-treated with dorsomorphin co-treated with 4-(5-benzo(1,3)dioxol-5-yl-4-pyridin-2-yl-1H-imidazol-2-yl)benzamide] results in increased expression of ZNF750 mRNA (PMID 27188386)

Compound: mercuric bromide (MeSH C042720)
